comK regulon
Bacillus subtilis subsp. subtilis str. 168, Abasy Atlas

Regulator gene: BSU10420, competence transcription factor (CTF)

Activated targets (58):
- rpsF (BSU40910), 30S ribosomal protein S6: weak evidence
- mnmE (BSU41020), tRNA modification GTPase and tRNA-U34 5-formylation enzyme: weak evidence
- rsmG (BSU41000), 7-methylguanosine methyltransferase (16S rRNA, nucleotide G527): weak evidence
- mnmG (BSU41010), tRNA uridine 5-carboxymethylaminomethyl modification enzyme: weak evidence
- comEA (BSU25590), ComE operon protein 1: weak evidence
- yhjC (BSU10460), membrane protein: weak evidence
- addA (BSU10630), ATP-dependent helicase/nuclease subunit A: weak evidence
- yisB (BSU10660), hypothetical protein: weak evidence
- comGD (BSU24700), ComG operon protein 4: weak evidence
- ysxA (BSU28040), conserved nucleotide-related metabolism protein: weak evidence
- yqzE (BSU24660), hypothetical protein: weak evidence
- ybdK (BSU02010), sensor histidine kinase: weak evidence
- nucA (BSU03430), DNA-entry nuclease: weak evidence
- comGC (BSU24710), ComG operon protein 3: weak evidence
- mreC (BSU28020), cell shape-determining protein MreC: weak evidence
- comGA (BSU24730), ComG operon protein 1: weak evidence
- minC (BSU28000), septum site-determining protein MinC: weak evidence
- bdbD (BSU33480), disulfide bond formation protein D: weak evidence
- comGF (BSU24680), ComG operon protein 6: weak evidence
- comEC (BSU25570), ComE operon protein 3: weak evidence
- yhjB (BSU10450), symporter: weak evidence
- bdbC (BSU33470), disulfide bond formation protein C: weak evidence
- sbcC (BSU10650), nuclease SbcCD subunit C: weak evidence
- comGG (BSU24670), ComG operon protein 7: weak evidence
- rapH (BSU06830), response regulator aspartate phosphatase H: weak evidence
- sbcD (BSU10640), nuclease SbcCD subunit D: weak evidence
- addB (BSU10620), ATP-dependent helicase/deoxyribonuclease subunit B: weak evidence
- phrH (BSU06839), inhibitor of regulatory cascade: weak evidence
- rpsR (BSU40890), 30S ribosomal protein S18: weak evidence
- nin (BSU03420), DNA-entry nuclease inhibitor: weak evidence
- yvyF (BSU35440), hypothetical protein: weak evidence
- yvyG (BSU35420), hypothetical protein: weak evidence
- fliW (BSU35380), assembly factor of the flagellum: weak evidence
- minD (BSU27990), septum site-determining protein MinD: weak evidence
- noc (BSU40990), nucleoid occlusion protein: weak evidence
- ssbA (BSU40900), single-stranded DNA-binding protein: weak evidence
- ssbB (BSU36310), single-stranded DNA-binding protein SsbB: weak evidence
- maf (BSU28050), septum formation protein Maf: weak evidence
- comGE (BSU24690), ComG operon protein 5: weak evidence
- yviE (BSU35390), hypothetical protein: weak evidence
- yvrO (BSU33270), ABC transporter ATP-binding protein: weak evidence
- yvrN (BSU33260), ABC transporter permease: weak evidence
- mreB (BSU28030), rod shape-determining protein MreB: weak evidence
- recA (BSU16940), recombinase RecA: weak evidence
- ychF (BSU40920), potassium-dependent informational ATPase interacting with 70S ribosome; ROS stress regulator: weak evidence
- comGB (BSU24720), ComG operon protein 2: weak evidence
- csrA (BSU35370), carbon storage regulator homolog: weak evidence
- comK (BSU10420), competence transcription factor: weak evidence
- comFA (BSU35470), ComF operon protein 1: weak evidence
- comFB (BSU35460), ComF operon protein 2: weak evidence
- comFC (BSU35450), ComF operon protein 3: weak evidence
- flgK (BSU35410), flagellar hook-associated protein 1: weak evidence
- comEB (BSU25580), ComE operon protein 2: weak evidence
- comC (BSU28070), type 4 prepilin-like proteins leader peptide-processing enzyme: weak evidence
- yvrP (BSU33280), efflux system protein YvrP: weak evidence
- mreD (BSU28010), rod shape-determining protein MreD: weak evidence
- flgM (BSU35430), negative regulator of flagellin synthesis: weak evidence
- flgL (BSU35400), flagellar hook-associated protein 3: weak evidence

Repressed targets (1):
- ykyB (BSU14020), hypothetical protein: weak evidence
